A KEGG ortholog group

Name of this ortholog: protein RPN4
KEGG ortholog K03034
Symbol: RPN4

[Genes in model organisms]
- Saccharomyces cerevisiae (budding yeast): RPN4
